# Phosphorylation: reactions of human microbiome metabolites (part 1 of 2)

Source: MiMeDB, the Microbial Metabolites Database

## Reactions (main precursor => main product)
5-Thymidylic acid => dTDP; enzyme: Thymidylate kinase; found in 1 microbe
Cytidine triphosphate => CDP; enzyme: CTP-dependent diacylglycerol kinase 1; found in 1 microbe; source PathBank
Adenosine triphosphate => Hydrogen Ion; enzyme: Serine/threonine-protein kinase ssn3; found in 42 microbes, among them Aspergillus clavatus, Aspergillus fischeri, Aspergillus niger, Scheffersomyces stipitis, Pyricularia oryzae, Schizosaccharomyces pombe, Saccharomyces cerevisiae, Cryptococcus neoformans, Aspergillus terreus, Parastagonospora nodorum, Coccidioides immitis, Chaetomium globosum, Aspergillus oryzae, Fusarium verticillioides, Fusarium graminearum, Ustilago maydis, Aspergillus fumigatus, Candida albicans, Aspergillus nidulans, Debaryomyces hansenii, Yarrowia lipolytica, Kluyveromyces lactis, Candida glabrata, Eremothecium gossypii, Neurospora crassa, Encephalitozoon cuniculi; source RHEA
Adenosine triphosphate => Hydrogen Ion; enzyme: Serine/threonine-protein kinase BUR1; found in 2 microbes, among them Saccharomyces cerevisiae, Schizosaccharomyces pombe; source RHEA
Adenosine triphosphate => Hydrogen Ion; enzyme: Diacylglycerol kinase; found in 33 microbes, among them Staphylococcus aureus, Staphylococcus carnosus, Bacillus subtilis, Escherichia coli, Shigella flexneri, Sinorhizobium sp., Haemophilus influenzae, Helicobacter pylori, Mycobacterium tuberculosis, Sinorhizobium meliloti, Staphylococcus saprophyticus, Staphylococcus haemolyticus, Synechocystis sp. PCC 6803, Staphylococcus epidermidis, Pseudomonas aeruginosa; source RHEA
Adenosine triphosphate => Hydrogen Ion; enzyme: Diacylglycerol kinase; found in 4 microbes, among them Bacillus subtilis, Escherichia coli, Mycobacterium tuberculosis; source RHEA
L-Tyrosine => Hydrogen Ion; enzyme: Tyrosine-protein kinase ptk; found in 75 microbes, among them Acinetobacter johnsonii, Streptococcus agalactiae, Escherichia coli, Staphylococcus aureus, Ralstonia solanacearum, Mycobacterium bovis, Bacillus subtilis, Mycobacterium tuberculosis, Myxococcus xanthus, Erwinia amylovora, Klebsiella pneumoniae, Streptococcus pneumoniae, Salmonella enterica, Pseudomonas aeruginosa, Candida albicans, Schizosaccharomyces pombe, Saccharomyces cerevisiae, Encephalitozoon cuniculi, Ustilago maydis, Alcelaphine gammaherpesvirus 1, Elephantid betaherpesvirus 1; source RHEA
L-Tyrosine => Hydrogen Ion; enzyme: Tyrosine-protein kinase PtkA; found in 3 microbes, among them Mycobacterium bovis, Mycobacterium tuberculosis; source RHEA
Adenosine triphosphate => ADP; enzyme: Deoxynucleotide monophosphate kinase; found in 4 microbes, among them Escherichia virus T4, Escherichia virus T5, Escherichia virus RB69; source RHEA
Adenosine triphosphate => Hydrogen Ion; enzyme: Phosphatidylinositol 3-kinase VPS34; found in 4 microbes, among them Saccharomyces cerevisiae, Schizosaccharomyces pombe, Encephalitozoon cuniculi, Candida albicans; source RHEA
Adenosine triphosphate => Hydrogen Ion; enzyme: Phosphatidylinositol 3-kinase VPS34; found in 2 microbes, among them Saccharomyces cerevisiae, Schizosaccharomyces pombe; source RHEA
Cytidine triphosphate => dolichyl phosphate; enzyme: Dolichol kinase; found in 2 microbes, among them Saccharomyces cerevisiae, Schizosaccharomyces pombe; source RHEA
Cytidine triphosphate => dolichyl phosphate; enzyme: Dolichol kinase; found in 1 microbe, among them Saccharomyces cerevisiae; source RHEA
D-Galactose => Galactose 1-phosphate; enzyme: Galactokinase; found in 140 microbes, among them Pyrococcus horikoshii, Thermococcus kodakarensis, Pyrococcus furiosus, Aeromonas hydrophila, Escherichia coli, Yersinia enterocolitica, Mycobacterium bovis, Actinobacillus pleuropneumoniae, Yersinia pestis, Streptococcus suis, Enterobacter sp. 638, Thermotoga petrophila, Mycobacterium tuberculosis, Haemophilus influenzae, Roseiflexus sp. RS-1, Limosilactobacillus reuteri, beijerinckii, Actinobacillus succinogenes, pseudotuberculosis, Cronobacter sakazakii, Vibrio campbellii, Roseiflexus castenholzii, Citrobacter koseri, Serratia proteamaculans, Salmonella enterica, Chloroflexus aurantiacus, Thermotoga sp. RQ2, Exiguobacterium sibiricum, Limosilactobacillus fermentum, Shigella boydii, tasmaniensis, Lactobacillus casei, Proteus mirabilis, Vibrio fischeri, Thermosipho africanus, Escherichia fergusonii, Haemophilus parasuis, Chloroflexus aggregans, Thermotoga neapolitana, Chloroflexus sp. Y-400-fl, Tolumonas auensis, Treponema pallidum, Streptomyces lividans, Bacillus subtilis, Thermotoga maritima, Pasteurella multocida, Streptococcus mutans, Lactobacillus helveticus, Streptococcus thermophilus, brevis, Clostridium perfringens, Shigella flexneri, Ligilactobacillus salivarius, Shigella dysenteriae, Shigella sonnei, Staphylococcus saprophyticus, succiniciproducens, Vibrio vulnificus, Enterococcus faecalis, Vibrio parahaemolyticus, Lactiplantibacillus plantarum, Clostridium tetani, Streptococcus pneumoniae, Thermoanaerobacter tengcongensis, Fusobacterium nucleatum, acetobutylicum, Streptomyces coelicolor, Bacillus halodurans, Vibrio cholerae, Lactococcus lactis, Staphylococcus carnosus, Candida parapsilosis, Saccharomyces cerevisiae, Kluyveromyces lactis, Candida albicans, Candida maltosa, Schizosaccharomyces pombe; source RHEA
Adenosine triphosphate => Hydrogen Ion; enzyme: Bifunctional polynucleotide phosphatase/kinase; found in 1 microbe, among them Schizosaccharomyces pombe; source RHEA
L-Serine => Hydrogen Ion; enzyme: Mitogen-activated protein kinase kinae mkk2; found in 18 microbes, among them Aspergillus fumigatus, Pyricularia oryzae, Saccharomyces cerevisiae; source RHEA
Adenosine triphosphate => ADP; enzyme: Nucleoside diphosphate kinase; found in 663 microbes, among them Hyperthermus butylicus, labreanum, marisnigri, Staphylothermus marinus, Metallosphaera sedula, Methanobrevibacter smithii, Methanoregula boonei, Ignicoccus hospitalis, Halobacterium salinarum, Methanosphaerula palustris, Halorubrum lacusprofundi, Sulfolobus islandicus, Methanothermobacter thermautotrophicus, Archaeoglobus fulgidus, Pyrococcus horikoshii, Methanocella arvoryzae, Methanococcoides burtonii, Haloquadratum walsbyi, Methanospirillum hungatei, Methanosphaera stadtmanae, Natronomonas pharaonis, Methanosarcina barkeri, Sulfolobus acidocaldarius, Methanocaldococcus jannaschii, Thermococcus kodakarensis, Haloarcula marismortui, Picrophilus torridus, Methanococcus maripaludis, Methanosarcina mazei, Methanosarcina acetivorans, Methanopyrus kandleri, Pyrococcus furiosus, Pyrobaculum aerophilum, Sulfolobus tokodaii, Thermoplasma volcanium, Sulfolobus solfataricus, Thermoplasma acidophilum, Pyrococcus abyssi, Aeropyrum pernix, Listeria welshimeri, Burkholderia cenocepacia, Aeromonas hydrophila, Shewanella sp. ANA-3, Gramella forsetii, Mycobacterium ulcerans, Francisella tularensis, Mycobacterium avium, Campylobacter fetus, Escherichia coli, Pelobacter carbinolicus, Paracoccus denitrificans, Chlorobium phaeobacteroides, Yersinia enterocolitica, Azoarcus sp. BH72, Mycobacterium bovis, Neisseria meningitidis, Shewanella sp. W3-18-1, Shewanella amazonensis, Nocardioides sp. JS614, Psychromonas ingrahamii, Mycobacterium vanbaalenii, Acidovorax citrulli, Marinobacter nauticus, bacilliformis, Burkholderia mallei, Desulfovibrio vulgaris, Polaromonas naphthalenivorans, Campylobacter jejuni, Acidovorax sp. JS42, Verminephrobacter eiseniae, Halorhodospira halophila, Prochlorococcus marinus, Methylibium petroleiphilum, Shewanella baltica, Clostridium thermocellum, Acinetobacter baumannii, Actinobacillus pleuropneumoniae, Burkholderia pseudomallei, Rhodobacter sphaeroides, Shewanella loihica, Saccharopolyspora erythraea, Herminiimonas arsenicoxydans, Desulfotomaculum reducens, Burkholderia vietnamiensis, Corynebacterium glutamicum, Aeromonas salmonicida, Polynucleobacter necessarius, Mycobacterium gilvum, Yersinia pestis, Stutzerimonas stutzeri, Enterobacter sp. 638, mendocina, Shewanella putrefaciens, Bradyrhizobium sp. ORS278, Orientia tsutsugamushi, Pelotomaculum thermopropionicum, Bradyrhizobium sp. BTAi1, Vibrio cholerae, Flavobacterium johnsoniae, Dehalococcoides sp. BAV1, Acidiphilium cryptum, Geobacter uraniireducens, Synechococcus sp. WH 7803, Legionella pneumophila, Staphylococcus aureus, Mycobacterium tuberculosis, Haemophilus influenzae, Roseiflexus sp. RS-1, Sphingomonas wittichii, Brucella ovis, Pseudomonas putida, Psychrobacter sp. PRwf-1, Flavobacterium psychrophilum, Parabacteroides distasonis, Thermosipho melanesiensis, Nitratiruptor sp. SB155-2, Sulfurovum sp. NBC37-1, Janthinobacterium sp. Marseille, Klebsiella pneumoniae, Sinorhizobium medicae, Pseudomonas aeruginosa, Actinobacillus succinogenes, Marinomonas sp. MWYL1, Ochrobactrum anthropi, pseudotuberculosis, Campylobacter curvus, Anaeromyxobacter sp. Fw109-5, Fervidobacterium nodosum, Parvibaculum lavamentivorans, Campylobacter hominis, Xanthobacter autotrophicus, Cronobacter sakazakii, Vibrio campbellii, Roseiflexus castenholzii, Campylobacter concisus, Citrobacter koseri, Arcobacter butzleri, Rickettsia canadensis, Shewanella sediminis, Serratia proteamaculans, Rickettsia akari, Rickettsia rickettsii, Rickettsia bellii, Shewanella pealeana, Azorhizobium caulinodans, Frankia sp. EAN1pec, Dinoroseobacter shibae; source RHEA
Phosphate => Ribose-1-phosphate; enzyme: Probable 6-oxopurine nucleoside phosphorylase; found in 401 microbes, among them Candidatus Korarchaeum cryptofilum, Archaeoglobus fulgidus, Sulfolobus solfataricus, Thermococcus kodakarensis, Pyrococcus furiosus, Listeria welshimeri, Burkholderia cenocepacia, Aeromonas hydrophila, Shewanella sp. ANA-3, Magnetococcus marinus, Clostridium novyi, Bacillus thuringiensis, Escherichia coli, Pelobacter carbinolicus, Yersinia enterocolitica, Azoarcus sp. BH72, Shewanella sp. W3-18-1, Shewanella amazonensis, Psychromonas ingrahamii, Acidovorax citrulli, Marinobacter nauticus, Polaromonas naphthalenivorans, Acidovorax sp. JS42, Streptococcus pyogenes, Shewanella baltica, Acinetobacter baumannii, Actinobacillus pleuropneumoniae, Shewanella loihica, Herminiimonas arsenicoxydans, thermodenitrificans, Burkholderia vietnamiensis, Aeromonas salmonicida, Yersinia pestis, Streptococcus suis, Enterobacter sp. 638, mendocina, Shewanella putrefaciens, Dichelobacter nodosus, Geobacter uraniireducens, Haemophilus influenzae, Limosilactobacillus reuteri, Pseudomonas putida, beijerinckii, Sulfurovum sp. NBC37-1, Janthinobacterium sp. Marseille, Klebsiella pneumoniae, Alkaliphilus metalliredigens, Pseudomonas aeruginosa, Actinobacillus succinogenes, pseudotuberculosis, Bacillus cytotoxicus, Anaeromyxobacter sp. Fw109-5, Cronobacter sakazakii, Vibrio campbellii, amyloliquefaciens, Citrobacter koseri, Streptococcus gordonii, Serratia proteamaculans, Shewanella pealeana, Dinoroseobacter shibae, Burkholderia multivorans, Delftia acidovorans, Sorangium cellulosum, Salmonella enterica, Bacillus weihenstephanensis, Thermoanaerobacter sp. X514, Thermoanaerobacter pseudethanolicus, Shewanella halifaxensis, Haemophilus somnus, Streptococcus pneumoniae, Leptothrix cholodnii, Exiguobacterium sibiricum, Burkholderia ambifaria, Burkholderia phytofirmans, Shigella boydii, Ralstonia pickettii, Helicobacter pylori, tasmaniensis, Geobacter lovleyi, Cellvibrio japonicus, Cupriavidus taiwanensis, Lactobacillus casei, Proteus mirabilis, Geobacter bemidjiensis, Vibrio fischeri, Aliivibrio salmonicida, Anoxybacillus flavithermus, Bacillus cereus; source RHEA
Adenosine triphosphate => Hydrogen Ion; enzyme: N-acetylmannosamine kinase; found in 56 microbes, among them Escherichia coli, Yersinia pestis, Vibrio cholerae, Haemophilus influenzae, pseudotuberculosis, Citrobacter koseri, Salmonella enterica, Shigella boydii, Escherichia fergusonii, Shigella flexneri, Vibrio vulnificus, Brucella suis, Brucella melitensis, Pasteurella multocida; source RHEA
Adenosine triphosphate => ADP; enzyme: L-seryl-tRNA(Sec) kinase; found in 3 microbes, among them Methanocaldococcus jannaschii, Methanococcus maripaludis, Methanopyrus kandleri; source RHEA
Cytidine triphosphate => CDP; enzyme: CTP-dependent diacylglycerol kinase 1; found in 3 microbes, among them Schizosaccharomyces pombe, Saccharomyces cerevisiae, Eremothecium gossypii; source RHEA
Hydrogen Ion => ADP-D-glycero-beta-D-manno-heptose; enzyme: Bifunctional protein HldE; found in 200 microbes; source RHEA
Deoxyadenosine => Adenine; enzyme: Purine nucleoside phosphorylase DeoD-type; found in 2 microbes, among them Escherichia coli, Salmonella enterica; source RHEA
D-Glucose => L-Histidine; enzyme: PTS system glucose-specific EIICBA component; found in 33 microbes, among them Staphylococcus aureus, Bacillus subtilis, Streptococcus pneumoniae, Salmonella enterica, Geobacillus stearothermophilus, Mycoplasma genitalium, Buchnera aphidicola, Escherichia coli, Mycoplasma pneumoniae, Corynebacterium glutamicum, Staphylococcus saprophyticus, Staphylococcus haemolyticus, Staphylococcus carnosus, Staphylococcus epidermidis; source RHEA
N-acetyl-beta-D-muramate => L-Histidine; enzyme: PTS system N-acetylmuramic acid-specific EIIBC component; found in 14 microbes, among them Escherichia coli, Shigella boydii, Shigella dysenteriae, Vibrio fischeri, Vibrio vulnificus, Photorhabdus luminescens, Shigella flexneri, Vibrio parahaemolyticus, Pasteurella multocida, Vibrio cholerae; source RHEA
Chitobiose => L-Histidine; enzyme: PTS system N,N'-diacetylchitobiose-specific EIIB component; found in 3 microbes, among them Escherichia coli; source RHEA
Phosphate => 2-deoxy-alpha-D-ribose 1-phosphate; enzyme: Purine nucleoside phosphorylase; found in 210 microbes, among them Sulfolobus solfataricus, Listeria welshimeri, Clostridium novyi, Bacillus thuringiensis, Yersinia enterocolitica, Shewanella amazonensis, Psychromonas ingrahamii, Streptococcus pyogenes, Shewanella baltica, Actinobacillus pleuropneumoniae, Shewanella loihica, thermodenitrificans, Yersinia pestis, Streptococcus suis, Enterobacter sp. 638, Dichelobacter nodosus, Haemophilus influenzae, Limosilactobacillus reuteri, beijerinckii, Alkaliphilus metalliredigens, Actinobacillus succinogenes, pseudotuberculosis, Bacillus cytotoxicus, Cronobacter sakazakii, amyloliquefaciens, Escherichia coli, Citrobacter koseri, Streptococcus gordonii, Dinoroseobacter shibae, Salmonella enterica, Bacillus weihenstephanensis, Thermoanaerobacter sp. X514, Thermoanaerobacter pseudethanolicus, Haemophilus somnus, Streptococcus pneumoniae, Exiguobacterium sibiricum, Shigella boydii, Helicobacter pylori, tasmaniensis, Lactobacillus casei, Proteus mirabilis, Klebsiella pneumoniae, Aliivibrio salmonicida, Anoxybacillus flavithermus, Bacillus cereus, Escherichia fergusonii, Buchnera aphidicola, Listeria monocytogenes, Haemophilus parasuis, Streptococcus uberis, Brevibacillus brevis, Bacillus anthracis, Exiguobacterium sp. AT1b, Tolumonas auensis, Edwardsiella ictaluri, Geobacillus sp. WCH70, Pectobacterium carotovorum, Lactococcus lactis, Bacillus subtilis, Treponema pallidum, Mycobacterium bovis, Mycobacterium leprae, Mycoplasma genitalium, Mycoplasma pirum, Mycoplasma pneumoniae, Geobacillus stearothermophilus, Mycobacterium tuberculosis, Streptococcus thermophilus, brevis, Shewanella frigidimarina, Shewanella sp. MR-4, Shewanella sp. MR-7, Clostridium perfringens, Shigella flexneri, Shewanella denitrificans, Roseobacter denitrificans, Helicobacter acinonychis, Myxococcus xanthus, Jannaschia sp. CCS1, Hahella chejuensis, Shigella dysenteriae, Lactobacillus sakei, Pseudoalteromonas haloplanktis, Shigella sonnei, psychrerythraea, Vibrio fischeri; source RHEA
Phosphate => Glucose 1-phosphate; enzyme: Maltodextrin phosphorylase; found in 18 microbes, among them Thermococcus litoralis, Aquifex aeolicus, Chlamydia trachomatis, Escherichia coli, Klebsiella pneumoniae, Shigella flexneri, Streptococcus pneumoniae, Bacillus subtilis, Haemophilus influenzae, Synechocystis sp. PCC 6803, Mycobacterium tuberculosis, Mycobacterium bovis, Pasteurella multocida, Chlamydia muridarum, Chlamydia pneumoniae, Saccharomyces cerevisiae; source RHEA
Adenosine triphosphate => ADP; enzyme: Putative [LysW]-aminoadipate/[LysW]-glutamate kinase; found in 25 microbes; source RHEA
Alpha-Lactose => L-Histidine; enzyme: PTS system lactose-specific EIICB component; found in 13 microbes, among them Staphylococcus aureus, Lactococcus lactis, Lactobacillus casei, Streptococcus mutans, Staphylococcus haemolyticus, Staphylococcus epidermidis; source RHEA
Ascorbic acid => L-Histidine; enzyme: Ascorbate-specific PTS system EIIB component; found in 12 microbes, among them Escherichia coli, Shigella boydii, Shigella dysenteriae, Shigella sonnei, Salmonella enterica, Shigella flexneri, Mycoplasma pneumoniae; source RHEA
Sorbitol => L-Histidine; enzyme: PTS system glucitol/sorbitol-specific EIIB component; found in 3 microbes, among them beijerinckii, Erwinia amylovora, Escherichia coli; source RHEA
Adenosine triphosphate => Hydrogen Ion; enzyme: Protein-arginine kinase; found in 67 microbes, among them Listeria welshimeri, Clostridium novyi, thermodenitrificans, Desulfotomaculum reducens, Pelotomaculum thermopropionicum, Clostridium kluyveri, Bacillus cytotoxicus, Staphylococcus aureus, amyloliquefaciens, Bacillus pumilus, Bacillus weihenstephanensis, Clostridium botulinum, Bacillus cereus, Halothermothrix orenii, Listeria monocytogenes, Brevibacillus brevis, Bacillus anthracis, Exiguobacterium sp. AT1b, Geobacillus sp. WCH70, Chlamydia trachomatis, Geobacillus stearothermophilus, Bacillus subtilis, Syntrophomonas wolfei, Clostridium perfringens, Moorella thermoacetica, Staphylococcus saprophyticus, Staphylococcus haemolyticus, Staphylococcus epidermidis, Geobacillus kaustophilus, Bacillus clausii, Bacillus licheniformis, Symbiobacterium thermophilum, Bacillus thuringiensis, Clostridium tetani, Oceanobacillus iheyensis, Thermoanaerobacter tengcongensis, Listeria innocua, acetobutylicum, Bacillus halodurans, Chlamydia muridarum, Chlamydia pneumoniae; source RHEA
ADP => Hydrogen Ion; enzyme: Putative pyruvate, phosphate dikinase regulatory protein 1; found in 193 microbes, among them Listeria welshimeri, Bacillus thuringiensis, Pelobacter carbinolicus, bacilliformis, Streptococcus salivarius, thermodenitrificans, Bradyrhizobium sp. ORS278, Bradyrhizobium sp. BTAi1, Acidiphilium cryptum, Geobacter uraniireducens, Clostridium botulinum, Staphylococcus aureus, Sphingomonas wittichii, Brucella ovis, beijerinckii, Alkaliphilus metalliredigens, Sinorhizobium medicae, Ochrobactrum anthropi, Bacillus cytotoxicus, amyloliquefaciens, Streptococcus gordonii, Rickettsia canadensis, Rickettsia massiliae, Rickettsia akari, Rickettsia rickettsii, Rickettsia bellii, Alkaliphilus oremlandii, Lactobacillus helveticus, Sorangium cellulosum, Bartonella tribocorum, Brucella canis, Bacillus weihenstephanensis, Chloroflexus aurantiacus, Thermoanaerobacter sp. X514, Thermoanaerobacter pseudethanolicus, Lysinibacillus sphaericus, Wolbachia endosymbiont of Culex quinquefasciatus, Geobacter lovleyi, Rhizobium etli, Rhodopseudomonas palustris, Lactobacillus casei, Geobacter bemidjiensis, Rhizobium leguminosarum, Oligotropha carboxidovorans, Bacillus cereus, Halothermothrix orenii, Desulfitobacterium hafniense, Staphylococcus carnosus, Streptococcus uberis, Agrobacterium vitis, Anaplasma marginale, Chloroflexus sp. Y-400-fl, Geobacter sp. FRC-32, Wolbachia sp. wRi, Brucella melitensis, Bacillus anthracis, Rhizobium sp. NGR234, Rickettsia africae, Rickettsia peacockii, Geobacillus sp. WCH70, Geobacter sp. M21, Bacillus subtilis, Brucella suis, Listeria monocytogenes, Listeria innocua, Pediococcus pentosaceus, brevis, Lactobacillus gasseri, Lactobacillus delbrueckii, Maricaulis maris, Syntrophomonas wolfei, Granulibacter bethesdensis, Hyphomonas neptunium, Clostridium perfringens, Chelativorans sp. BNC1, Clostridioides difficile, Sphingopyxis alaskensis, Nitrobacter hamburgensis, Ligilactobacillus salivarius, Novosphingobium aromaticivorans, Neorickettsia sennetsu, Ehrlichia chaffeensis, Anaplasma phagocytophilum, Erythrobacter litoralis, Moorella thermoacetica, Rhodospirillum rubrum, Magnetospirillum magneticum, Brucella abortus, Lactobacillus sakei, Geobacter metallireducens, Carboxydothermus hydrogenoformans, Streptococcus agalactiae, Nitrobacter winogradskyi, Ehrlichia canis, Staphylococcus saprophyticus, Candidatus Pelagibacter ubique, Staphylococcus haemolyticus, Rickettsia felis, Ehrlichia ruminantium, Lactobacillus acidophilus, malayi, Staphylococcus epidermidis, Geobacillus kaustophilus, Bacillus clausii, Bacillus licheniformis, Symbiobacterium thermophilum, Rickettsia typhi, Propionibacterium acnes, Desulfotalea psychrophila, Bartonella quintana, Bartonella henselae, Bdellovibrio bacteriovorus, melanogaster, Geobacter sulfurreducens, Lactobacillus johnsonii, Enterococcus faecalis; source RHEA
Hydrogen Ion => diphosphate; enzyme: Putative pyruvate, phosphate dikinase regulatory protein 1; found in 193 microbes, among them Listeria welshimeri, Bacillus thuringiensis, Pelobacter carbinolicus, bacilliformis, Streptococcus salivarius, thermodenitrificans, Bradyrhizobium sp. ORS278, Bradyrhizobium sp. BTAi1, Acidiphilium cryptum, Geobacter uraniireducens, Clostridium botulinum, Staphylococcus aureus, Sphingomonas wittichii, Brucella ovis, beijerinckii, Alkaliphilus metalliredigens, Sinorhizobium medicae, Ochrobactrum anthropi, Bacillus cytotoxicus, amyloliquefaciens, Streptococcus gordonii, Rickettsia canadensis, Rickettsia massiliae, Rickettsia akari, Rickettsia rickettsii, Rickettsia bellii, Alkaliphilus oremlandii, Lactobacillus helveticus, Sorangium cellulosum, Bartonella tribocorum, Brucella canis, Bacillus weihenstephanensis, Chloroflexus aurantiacus, Thermoanaerobacter sp. X514, Thermoanaerobacter pseudethanolicus, Lysinibacillus sphaericus, Wolbachia endosymbiont of Culex quinquefasciatus, Geobacter lovleyi, Rhizobium etli, Rhodopseudomonas palustris, Lactobacillus casei, Geobacter bemidjiensis, Rhizobium leguminosarum, Oligotropha carboxidovorans, Bacillus cereus, Halothermothrix orenii, Desulfitobacterium hafniense, Staphylococcus carnosus, Streptococcus uberis, Agrobacterium vitis, Anaplasma marginale, Chloroflexus sp. Y-400-fl, Geobacter sp. FRC-32, Wolbachia sp. wRi, Brucella melitensis, Bacillus anthracis, Rhizobium sp. NGR234, Rickettsia africae, Rickettsia peacockii, Geobacillus sp. WCH70, Geobacter sp. M21, Bacillus subtilis, Brucella suis, Listeria monocytogenes, Listeria innocua, Pediococcus pentosaceus, brevis, Lactobacillus gasseri, Lactobacillus delbrueckii, Maricaulis maris, Syntrophomonas wolfei, Granulibacter bethesdensis, Hyphomonas neptunium, Clostridium perfringens, Chelativorans sp. BNC1, Clostridioides difficile, Sphingopyxis alaskensis, Nitrobacter hamburgensis, Ligilactobacillus salivarius, Novosphingobium aromaticivorans, Neorickettsia sennetsu, Ehrlichia chaffeensis, Anaplasma phagocytophilum, Erythrobacter litoralis, Moorella thermoacetica, Rhodospirillum rubrum, Magnetospirillum magneticum, Brucella abortus, Lactobacillus sakei, Geobacter metallireducens, Carboxydothermus hydrogenoformans, Streptococcus agalactiae, Nitrobacter winogradskyi, Ehrlichia canis, Staphylococcus saprophyticus, Candidatus Pelagibacter ubique, Staphylococcus haemolyticus, Rickettsia felis, Ehrlichia ruminantium, Lactobacillus acidophilus, malayi, Staphylococcus epidermidis, Geobacillus kaustophilus, Bacillus clausii, Bacillus licheniformis, Symbiobacterium thermophilum, Rickettsia typhi, Propionibacterium acnes, Desulfotalea psychrophila, Bartonella quintana, Bartonella henselae, Bdellovibrio bacteriovorus, melanogaster, Geobacter sulfurreducens, Lactobacillus johnsonii, Enterococcus faecalis; source RHEA
Phosphate => alpha-D-mannose 1-phosphate; enzyme: Beta-1,4-mannooligosaccharide phosphorylase; found in 1 microbe, among them Ruminococcus albus; source RHEA
L-Serine => Hydrogen Ion; enzyme: HPr kinase/phosphorylase; found in 214 microbes, among them Listeria welshimeri, Burkholderia cenocepacia, Clostridium novyi, Chlorobium phaeobacteroides, Azoarcus sp. BH72, Neisseria meningitidis, Acidovorax citrulli, Burkholderia mallei, Polaromonas naphthalenivorans, Acidovorax sp. JS42, Verminephrobacter eiseniae, Streptococcus pyogenes, Lactococcus lactis, Methylibium petroleiphilum, Streptococcus salivarius, Burkholderia pseudomallei, thermodenitrificans, Burkholderia vietnamiensis, Chlorobium phaeovibrioides, Caldicellulosiruptor saccharolyticus, Staphylococcus aureus, Clostridium kluyveri, Limosilactobacillus reuteri, beijerinckii, Alkaliphilus metalliredigens, Bacillus cytotoxicus, amyloliquefaciens, Streptococcus gordonii, Bacillus pumilus, Lactobacillus helveticus, Burkholderia multivorans, Delftia acidovorans, Bordetella petrii, Lachnoclostridium phytofermentans, Bacillus weihenstephanensis, Thermoanaerobacter sp. X514, Thermoanaerobacter pseudethanolicus, Xanthomonas campestris, Leptospira biflexa, Xylella fastidiosa, Streptococcus pneumoniae, Leptothrix cholodnii, Exiguobacterium sibiricum, Cupriavidus taiwanensis, Stenotrophomonas maltophilia, Burkholderia phymatum, Treponema pallidum, Xanthomonas oryzae, Burkholderia phytofirmans, Clostridium botulinum, Ralstonia pickettii, Chlorobium limicola, Chloroherpeton thalassium, Lactobacillus casei, Neisseria gonorrhoeae, Prosthecochloris aestuarii, Pelodictyon phaeoclathratiforme, Streptococcus equi, Bacillus cereus, Listeria monocytogenes, Staphylococcus carnosus, Streptococcus uberis, Macrococcus caseolyticus, Acidovorax ebreus, Caldicellulosiruptor bescii, Brevibacillus brevis, Bacillus anthracis, Exiguobacterium sp. AT1b, Variovorax paradoxus, Geobacillus sp. WCH70, Enterococcus faecalis, Bacillus subtilis, Mycoplasma genitalium, Geobacter sulfurreducens, Lactobacillus johnsonii, Mycoplasma mycoides, Mycoplasma pneumoniae, Pediococcus pentosaceus, Streptococcus thermophilus, Lactobacillus gasseri, borgpetersenii, Burkholderia ambifaria, Ralstonia eutropha, Clostridium perfringens, Polaromonas sp. JS666, Burkholderia xenovorans, Cupriavidus metallidurans, avium, Burkholderia thailandensis, Lactobacillus sakei, Burkholderia sp. 383, Chlorobium chlorochromatii, Chlorobium luteolum, Streptococcus agalactiae, Staphylococcus saprophyticus, Staphylococcus haemolyticus, Lactobacillus acidophilus, Staphylococcus epidermidis, Geobacillus kaustophilus, Aromatoleum aromaticum, Bacillus clausii, Bacillus licheniformis, Bacillus thuringiensis, Leptospira interrogans serovar Copenhageni str. Fiocruz L1-130, Mycoplasma gallisepticum; source RHEA
Hydrogen Ion => L-Serine; enzyme: HPr kinase/phosphorylase; found in 214 microbes, among them Listeria welshimeri, Burkholderia cenocepacia, Clostridium novyi, Chlorobium phaeobacteroides, Azoarcus sp. BH72, Neisseria meningitidis, Acidovorax citrulli, Burkholderia mallei, Polaromonas naphthalenivorans, Acidovorax sp. JS42, Verminephrobacter eiseniae, Streptococcus pyogenes, Lactococcus lactis, Methylibium petroleiphilum, Streptococcus salivarius, Burkholderia pseudomallei, thermodenitrificans, Burkholderia vietnamiensis, Chlorobium phaeovibrioides, Caldicellulosiruptor saccharolyticus, Staphylococcus aureus, Clostridium kluyveri, Limosilactobacillus reuteri, beijerinckii, Alkaliphilus metalliredigens, Bacillus cytotoxicus, amyloliquefaciens, Streptococcus gordonii, Bacillus pumilus, Lactobacillus helveticus, Burkholderia multivorans, Delftia acidovorans, Bordetella petrii, Lachnoclostridium phytofermentans, Bacillus weihenstephanensis, Thermoanaerobacter sp. X514, Thermoanaerobacter pseudethanolicus, Xanthomonas campestris, Leptospira biflexa, Xylella fastidiosa, Streptococcus pneumoniae, Leptothrix cholodnii, Exiguobacterium sibiricum, Cupriavidus taiwanensis, Stenotrophomonas maltophilia, Burkholderia phymatum, Treponema pallidum, Xanthomonas oryzae, Burkholderia phytofirmans, Clostridium botulinum, Ralstonia pickettii, Chlorobium limicola, Chloroherpeton thalassium, Lactobacillus casei, Neisseria gonorrhoeae, Prosthecochloris aestuarii, Pelodictyon phaeoclathratiforme, Streptococcus equi, Bacillus cereus, Listeria monocytogenes, Staphylococcus carnosus, Streptococcus uberis, Macrococcus caseolyticus, Acidovorax ebreus, Caldicellulosiruptor bescii, Brevibacillus brevis, Bacillus anthracis, Exiguobacterium sp. AT1b, Variovorax paradoxus, Geobacillus sp. WCH70, Enterococcus faecalis, Bacillus subtilis, Mycoplasma genitalium, Geobacter sulfurreducens, Lactobacillus johnsonii, Mycoplasma mycoides, Mycoplasma pneumoniae, Pediococcus pentosaceus, Streptococcus thermophilus, Lactobacillus gasseri, borgpetersenii, Burkholderia ambifaria, Ralstonia eutropha, Clostridium perfringens, Polaromonas sp. JS666, Burkholderia xenovorans, Cupriavidus metallidurans, avium, Burkholderia thailandensis, Lactobacillus sakei, Burkholderia sp. 383, Chlorobium chlorochromatii, Chlorobium luteolum, Streptococcus agalactiae, Staphylococcus saprophyticus, Staphylococcus haemolyticus, Lactobacillus acidophilus, Staphylococcus epidermidis, Geobacillus kaustophilus, Aromatoleum aromaticum, Bacillus clausii, Bacillus licheniformis, Bacillus thuringiensis, Leptospira interrogans serovar Copenhageni str. Fiocruz L1-130, Mycoplasma gallisepticum; source RHEA
L-Threonine => Hydrogen Ion; enzyme: Mitogen-activated protein kinase kinae mkk2; found in 18 microbes, among them Aspergillus fumigatus, Pyricularia oryzae, Saccharomyces cerevisiae; source RHEA
Phosphate => Glucose 1-phosphate; enzyme: 1,2-beta-oligoglucan phosphorylase; found in 1 microbe, among them Listeria innocua; source RHEA
Adenosine triphosphate => Hydrogen Ion; enzyme: Probable ketoamine kinase lp_1983; found in 4 microbes, among them Lactiplantibacillus plantarum, Staphylococcus aureus, Enterococcus faecium, Thermus thermophilus; source RHEA
D-Mannose => L-Histidine; enzyme: Transcriptional regulator ManR; found in 8 microbes, among them Bacillus subtilis, Escherichia coli, Shigella flexneri, Corynebacterium glutamicum, Streptococcus pyogenes; source RHEA
N-Acetyl-D-glucosamine => L-Histidine; enzyme: PTS system N-acetylglucosamine-specific EIICBA component; found in 4 microbes; source RHEA